Type: protein
Organism: Homo sapiens

Curated causal relations that act on it:
Ub:E2 (complex: E2 conjugating enzyme, Ubiquitin) up-regulates the activity of [this protein] by ubiquitination.
  Evidence (PMID 34199813; Homo sapiens): The ubiquitination process is mediated sequentially by three classes of enzymes consisting of a Ub-activating enzyme E1, a Ub-conjugating enzyme E2, and a Ub ligase E3. Ub is first activated by E1 in an adenosine 5′-triphosphate (ATP)-dependent manner t

Regulated entity: TRIM48
Identifier: Q8IWZ4
Protein name: E3 ubiquitin-protein ligase TRIM48